dTDP-dihydrostreptose-streptidine-6-phosphate dihydrostreptosyltransferase
KEGG ortholog K04341
EC: 2.4.2.27

Reactions catalysed
dTDP-L-dihydrostreptose + Streptidine 6-phosphate <=> dTDP + O-(1->4)-alpha-L-Dihydrostreptosyl-streptidine 6-phosphate (R04222)

Pathways
Streptomycin biosynthesis (map00521)
Metabolic pathways (map01100)
Biosynthesis of secondary metabolites (map01110)

Functional classification
Enzymes > 2. Transferases > 2.4  Glycosyltransferases > 2.4.2  Pentosyltransferases > 2.4.2.27  dTDP-dihydrostreptose---streptidine-6-phosphate dihydrostreptosyltransferase

Cross-references
GO: 0047282
